inppl1b, inositol polyphosphate phosphatase-like (Danio rerio)

Lipid-related gene in the LIPID MAPS Proteome Database (LMP012178). Gene ID 572691. UniProt Q2I6J0.

Synonyms: ship-2b
Alternate names: phosphatidylinositol 3,4,5-trisphosphate 5-phosphatase 2B; INPPL-1B; SH2 domain-containing inositol phosphatase 2B', "SH2 domain-containing inositol 5'-phosphatase 2B", "SH2 domain-containing inositol-5'-phosphatase 2B;,inositol polyphosphate phosphatase-like protein 1B; phosphatidylinositol-3,4,5-trisphosphate 5-phosphatase 2B
EC Number: 3.1.3.86
Catalytic Activity: 1-phosphatidyl-1D-myo-inositol 3,4,5- triphosphate + H(2)O = 1-phosphatidyl-1D-myo-inositol 3,4- diphosphate + phosphate.
Function: Phosphatidylinositol (PtdIns) phosphatase that specifically hydrolyzes the 5-phosphate of phosphatidylinositol- 3,4,5-trisphosphate (PtdIns(3,4,5)P3) to produce PtdIns(3,4)P2, thereby negatively regulating the PI3K (phosphoinositide 3-kinase) pathways. Plays a central role in regulation of PI3K-dependent insulin signaling, although the precise molecular mechanisms and signaling pathways remain unclear. Part of a signaling pathway that regulates actin cytoskeleton remodeling. Required for the maintenance and dynamic remodeling of actin structures as well as in endocytosis, having a major impact on ligand-induced EGFR internalization and degradation. Participates in regulation of cortical and submembraneous actin. Regulates cell adhesion and cell spreading. Acts as a negative regulator of the FC-gamma-RIIA receptor (FCGR2A). Mediates signaling from the FC-gamma-RIIB receptor (FCGR2B), playing a central role in terminating signal transduction from activating immune/hematopoietic cell receptor systems. May also hydrolyze PtdIns(1,3,4,5)P4, and could thus affect the levels of the higher inositol polyphosphates like InsP6 (By similarity). {ECO:0000250}.
Ptm: Tyrosine phosphorylated by the members of the SRC family after exposure to a diverse array of extracellular stimuli.
Similarity: Belongs to the inositol 1,4,5-trisphosphate 5- phosphatase family. {ECO:0000305}.
Similarity: Contains 1 SAM (sterile alpha motif) domain. {ECO:0000255 PROSITE-ProRule:PRU00184}.
Similarity: Contains 1 SH2 domain. {ECO:0000255 PROSITE- ProRule:PRU00191}.
Subcellular Location: Cytoplasm, cytosol {ECO:0000250}. Cytoplasm, cytoskeleton {ECO:0000250}. Membrane {ECO:0000250}; Peripheral membrane protein {ECO:0000250}. Cell projection, filopodium {ECO:0000250}. Cell projection, lamellipodium {ECO:0000250}. Note=Translocates to membrane ruffles when activated, translocation is probably due to different mechanisms depending on the stimulus and cell type. {ECO:0000250}.
GO function: hydrolase activity (IEA)
GO process: cell adhesion (IEA); immune system process (IEA); phosphatidylinositol dephosphorylation (IEA)
GO component: cell projection (IEA); cytoplasm (IEA); cytoskeleton (IEA); membrane (IEA)
Domains: Endonuclease/exonuclease/phosphatase; Inositol polyphosphate-related phosphatase; SH2 domain; Sterile alpha motif domain; Sterile alpha motif, type 1; Sterile alpha motif/pointed domain